Pathway figure: Significance of PAK4 in signaling and clinicopathology: A review
Paper: The significance of PAK4 in signaling and clinicopathology: A review. Xinbo Yu, et al. Open Life Sci. 2022;17(1):586-598. PMC9210989, F3
Text mining of the figure suggests these Homo sapiens genes: HGF, EGF, EGFR, TH, PAK4, RELB, TRADD, GIP, CDC42, BAD, GEM

Caption: PAK4 signaling pathways. PAK4 promotes cellular proliferation (top). PAK4 regulates cell mitosis to facilitate proliferation by phosphorylating Ran and activating the LIMK1/cofilin–1 pathway. PAK4 improves the binding of Mdm2 with P53 to facilitate the ubiquitination and degradation of P53 and increases G6PD activity. Furthermore, PAK4 promotes ubiquitination degradation of P57 kip2 and P21 degradation. PAK4 and ERα activate each other, thus forming a positive feedback loop to upregulate the expression of CyclinD1. PAK4 activates the c-Src/EGFR pathway and upregulates the expressions of CyclinD1 and CDC25A. In addition, PAK4 phosphorylates β-catenin and enhances its nuclear import. Endonuclear β-catenin and TCF/LEF work jointly to upregulate the expressions of c-myc and CyclinD1. PAK4 promotes cellular metastasis (right). PAK4 interacts with DGCR6L to improve the phosphorylation level of LIMK1 and cofilin. PAK4 facilitates metastasis by activating CEBPB/CLDN4 and PI3K/Akt pathways, inhibiting P53, activating SCG10 and N–WASP, and inhibiting RhoA exchange activity mediated by GEF–H1 in a kinase-dependent manner. Furthermore, PAK4 protects RhoU from ubiquitination while binding to and activating eEF1A1 in a kinase-independent manner. PAK4 phosphorylates the integrin β5 subunit while inhibiting the activity of integrin. The connection between integrin and VN activates PAK4, thus regulating the cell movement through the negative feedback loop. PAK4 phosphorylates paxillin and facilitates the decomposition of adhesive spots. Induced by activated CDC42, PAK4 induces filamentous pseudopodia formation. Moreover, PAK4 inhibits pseudopodia maturation mediated by PDZ-RhoGEF. PAK4 promotes drug resistance and regulates cellular aging (bottom right). Phosphorylation of Bad by PAK4 endows tumors with Gem resistance. Meanwhile, CDDP resistance is imparted via PI3K/Akt and MEK/ERK pathways. In addition, PAK4 inhibits the senescence-like growth arrest of cells mediated by the RELB-C/EBPβ pathway. PAK4 mediates cell senescence by activating the MEK/ERK pathway and the P16 INK4/P19 ARF. PAK4 inhibits cellular apoptosis (bottom). PAK4 inhibits the activity of Bad by phosphorylation. It can prevent the release of cytochrome C in mitochondria and inhibit the activation of caspase–9/Caspase–3. In addition, PAK4 can inhibit apoptosis by inhibiting caspase–8. PAK4 facilitates the binding of TRADD to TNFR1 while inhibiting apoptosis under TNF-α inducement and NF-κB mediation. Moreover, PAK4 activates both PI3K/Akt and MEK/ERK pathways, thus having an effect on NF-κB so as to inhibit apoptosis. PAK4 promotes oncogenic transformation (bottom left). PAK4 interacts with Smad2/3 in a kinase-independent manner to block TGF-β induced phosphorylation of Smad2/3. Besides, PAK4 phosphorylates Smad2 in response to HGF, thus mediating the ubiquitination of Smad2. PAK4 upregulates FoxC2 expression and downregulates ParvB expression. PAK4 inhibits antitumor immunity (left). PAK4 induces the expressions of ZEB1 and SLUG, thus inhibiting the expressions of Claudin–14 and ICAM–1/VCAM–1, respectively. PAK4 upregulates the expression of PD–L1 via the β-catenin pathway. Activation and inhibition of proteins are indicated by arrows and blocked lines, respectively. P: phosphorylation; Ub: ubiquitination; LIMK1: LIM domain kinase 1; Mdm2: murine double minute 2; G6PD: glucose–6-phosphate dehydrogenase; ERα: estrogen receptor alpha; EGFR: epidermal growth factor receptor; CDC25A: cell division cycle 25A; TCF: T-cell factor; LEF: lymphoid enhancer factor; DGCR6L: DiGeorge critical region 6L; CEBPB: CCAAT/enhancer-binding protein beta; CLDN4: Claudin 4; PI3K: phosphoinositide 3-kinase; AKT: protein kinase B; SCG10: superior cervical ganglia 10; N-WASP: neural Wiskott-Aldrich syndrome protein; GEF: guanosine exchange factor; eEF1A1: eukaryotic elongation factor 1 alpha; VN: vitronectin; PDZ-RhoGEF: postsynaptic density protein 95/disc-large/zonula occludens-RhoGEF; Gem: gemcitabine; CDDP: cis-diamminedichloroplatinum; MEK: mitogen-activated protein kinase; ERK: extracellular-signal regulated protein kinase; TNFR1: tumor necrosis factor alpha receptor 1; NF-κB: nuclear factor-κB; TGF-β: transforming growth factor beta; HGF: hepatocyte growth factor; Smad: small mother against decapentaplegic; FoxC2: Forkhead Box C2; ParvB: Parvin Beta; ZEB1: Zinc finger E-box binding homeobox 1; ICAM–1: intercellular adhesion molecule–1; VCAM–1: vascular cell adhesion molecule–1; PD–L1: programmed death ligand 1.
